alpha-terpineol
Homo sapiens, Comparative Toxicogenomics Database, MeSH C016775

Alpha-terpineol results in increased expression of mRNA:
- CTSD, GREB1 (PMID 31393563)

Alpha-terpineol results in increased activity of protein:
- ESR1 (PMID 31393563)

Interactions in context:
- alpha-terpineol inhibits the reaction [Testosterone results in increased expression of CYP4F8 mRNA] (PMID 31393563)
- alpha-terpineol binds to and results in increased activity of ESR1 protein (PMID 27633901)
- NCOA2 protein promotes the reaction [alpha-terpineol results in increased activity of ESR1 protein] (PMID 31393563)
- Fulvestrant inhibits the reaction [alpha-terpineol results in increased expression of GREB1 mRNA] (PMID 31393563)
- alpha-terpineol inhibits the reaction [Testosterone results in increased expression of SEC14L2 mRNA] (PMID 31393563)
- alpha-terpineol inhibits the reaction [Testosterone results in increased expression of UGT2B28 mRNA] (PMID 31393563)
